MurR regulon
Escherichia coli K-12 MG1655, RegulonDB 14.5

MurR "N-acetyl muramic acid repressor," represses genes involved in the catabolism of cell wall sugars . It represses transcription from the murQ promoter and also interferes with its own transcription. murR and murQ are unique and now well-known genes that are regulated by MurR. They are divergently oriented and expressed from nonoverlapping face-to-face (convergent) promoters, and their transcripts are complementary at their 5' ends . MurR is a member of the RpiR/AlsR family of transcriptional regulators, whose members contain two domains, a highly conserved N-terminal HTH domain and a C-terminal SIS (sugar phosphate isomerase/sugar phosphate-binding) domain . It forms a stable multimer (most likely a tetramer) and binds to two adjacent inverted repeats within the murR/murQ operator region, preventing recruitment of RNA polymerase. MurNAc-6-P is the effector of MurR. MurR carries a so-called SIS domain in its C terminal which is involved in MurNAc-6-P binding.

Encoded by: murR
Also called: YfeT; MurR
Active forms: DNA-binding transcriptional dual regulator MurR
Inactive forms: MurR-N-acetylglucosamine-6-phosphate, MurR-N-acetyl-D-muramate 6-phosphate
Effectors that inactivate it: N-acetyl-D-glucosamine 6-phosphate, N-acetyl-D-muramate 6-phosphate
Regulator type: transcription factor
Targets: 3 genes (0 activated, 2 repressed, 1 both)
Sequences: binding site in capitals, flanks in lower case

Regulated transcription units and genes:
- murQP (promoter murQp1, sigma70): murQ, N-acetylmuramic acid 6-phosphate etherase; murP, N-acetylmuramic acid-specific PTS enzyme IICB component / anhydro-N-acetylmuramic acid transporter
    repressor, site ctgcgagtgtAGACTCAATGATTCCtttaagcctg at -44.0 from the transcription start; strong evidence (inferred computationally without human oversight; binding of purified proteins; gene expression analysis; inferred from expression pattern; high-throughput dna affinity purification (dap) sequencing). PMID 18723630, 35640608, 34824476
    repressor, site ctgtcaattcGGGATATATGATTCCatacatctgc at -12.0 from the transcription start; strong evidence (inferred computationally without human oversight; binding of purified proteins; gene expression analysis; inferred from expression pattern; high-throughput dna affinity purification (dap) sequencing). PMID 18723630, 35640608, 34824476
- murQP (promoter murQp2, sigma70): murQ, N-acetylmuramic acid 6-phosphate etherase; murP, N-acetylmuramic acid-specific PTS enzyme IICB component / anhydro-N-acetylmuramic acid transporter
    repressor, site ctgcgagtgtAGACTCAATGATTCCtttaagcctg at -52.0 from the transcription start; strong evidence (inferred computationally without human oversight; binding of purified proteins; gene expression analysis; inferred from expression pattern; high-throughput dna affinity purification (dap) sequencing). PMID 18723630, 35640608, 34824476
    repressor, site ctgtcaattcGGGATATATGATTCCatacatctgc at -20.0 from the transcription start; strong evidence (inferred computationally without human oversight; binding of purified proteins; gene expression analysis; inferred from expression pattern; high-throughput dna affinity purification (dap) sequencing). PMID 18723630, 35640608, 34824476
- murR (promoter murRp, sigma70): murR, DNA-binding transcriptional dual regulator MurR
    activator, site taacatcgatCGCCGCGGCGATATCcggcagtacg at -125.0 from the transcription start; strong evidence (a person inferred or reviewed a computer inference of sequence function based on similarity to a consensus sequence.; binding of purified proteins; gene expression analysis). PMID 19897902, 35640608
    repressor, site taacatcgatCGCCGCGGCGATATCcggcagtacg at -125.0 from the transcription start; strong evidence (a person inferred or reviewed a computer inference of sequence function based on similarity to a consensus sequence.; binding of purified proteins; gene expression analysis). PMID 19897902, 35640608
- murR (promoter murRp2, sigma38): murR, DNA-binding transcriptional dual regulator MurR
    repressor, site taacatcgatCGCCGCGGCGATATCcggcagtacg at -125.0 from the transcription start; strong evidence (a person inferred or reviewed a computer inference of sequence function based on similarity to a consensus sequence.; binding of purified proteins; gene expression analysis). PMID 19897902, 35640608
    activator, site taacatcgatCGCCGCGGCGATATCcggcagtacg at -125.0 from the transcription start; strong evidence (a person inferred or reviewed a computer inference of sequence function based on similarity to a consensus sequence.; binding of purified proteins; gene expression analysis). PMID 19897902, 35640608
- murQP (promoter murQp, sigma38): murQ, N-acetylmuramic acid 6-phosphate etherase; murP, N-acetylmuramic acid-specific PTS enzyme IICB component / anhydro-N-acetylmuramic acid transporter
    repressor, site ctgcgagtgtAGACTCAATGATTCCtttaagcctg at -44.0 from the transcription start; strong evidence (inferred computationally without human oversight; binding of purified proteins; gene expression analysis; inferred from expression pattern; high-throughput dna affinity purification (dap) sequencing). PMID 18723630, 35640608, 34824476
    repressor, site ctgtcaattcGGGATATATGATTCCatacatctgc at -12.0 from the transcription start; strong evidence (inferred computationally without human oversight; binding of purified proteins; gene expression analysis; inferred from expression pattern; high-throughput dna affinity purification (dap) sequencing). PMID 18723630, 35640608, 34824476
